Organism: Homo sapiens
Source: UniProt tissue, tissue

Members (5):
KRT13, KRT15, KRT17, KRT18, KRT4

Category: Exocervix